SynGO synapse annotation of Rpl6
Organism: Mus musculus
Type: Gene Ontology causal activity model
Rationale: Supplemental table S1 contains 698 synaptic proteins identified in three different experimental approaches: isolated PSD preparation, MAGUK-associated signalling complexes (MASC) and AMPA receptor complexes (ARCs). RL6_MOUSE was found in the isolated PSD fraction. For proteins coming from datasets derived from PSD (detergent-resistant synaptic junctions) preparations without defined selection / enrichment of the pre- or postsynaptic compartment we cannot assign these proteins to excitatory and/or inhibitory nor to the presynapse or / and postsynapse without further information.. Experimental description: Here we present a large-scale proteomic analysis of the postsynaptic proteome (PSP) of mouse brain. p.17
Gene products: Rpl6

Annotated activities:
1. activity of Rpl6 [cell fractionation, mass spectrometry: PMID 16635246]
   occurs in: synapse (part of brain) [PMID 16635246]